Phosphatidylethanolamine biosynthesis in Wolbachia sp. subsp. Drosophila simulans (strain wRi)

Class: Phospholipid metabolism

Sub-pathway: phosphatidylethanolamine from CDP-diacylglycerol
Step 2 of 2: Phosphatidylserine decarboxylase proenzyme, gene psd (WRi_010820), UniProt C0R4E0, EC 4.1.1.65
  a 1,2-diacyl-sn-glycero-3-phospho-L-serine + H(+) = a 1,2-diacyl-sn-glycero-3-phosphoethanolamine + CO2 [RHEA:20828]
  Cofactors: pyruvate
  Location: Cell membrane; Peripheral membrane protein
  Evidence for the pathway: by sequence model
